ModelSEED model template for human. Each reaction is followed by the functional roles that bring it into a model.

H2O + Fosfonet <=> Phosphate + Acetate + H+ (rxn00228; conditional)
  requires: phosphonoacetate hydrolase (EC 3.11.1.2)
CTP + 2-Trimethylaminoethylphosphonate <=> PPi + CMP-2-trimethylaminoethylphosphonate (rxn01885; conditional)
CTP + Ciliatine <=> PPi + CMPciliatine (rxn02961; conditional)
H2O2 + Ciliatine <=> Phosphate + H+ + Aminoethanol (rxn02962; conditional)
Acetyl-CoA + Demethylphosphinothricin <=> CoA + H+ + N-Adpt (rxn14043; gapfilling)
H2O + 3 ATP + 2 L-Alanine + N-Adpt <=> 3 PPi + 3 AMP + 3 H+ + N-Acetyldemethylphosphinothricin tripeptide (rxn13979; gapfilling)
NADH + O2 + H+ + 2-Hydroxypropylphosphonate => 2 H2O + NAD + Fosfomycin (rxn15827; gapfilling)
Demethylphosphinothricin => 4-(Hydroxyphosphinyl)-2-oxobutyric acid (rxn15832; gapfilling)
4-(Hydroxyphosphinyl)-2-oxobutyric acid => 2-Phosphinomethylmalate (rxn15843; gapfilling)
FR 900098 => 2-Oxo-4-phosphonobutanoate (rxn15837; gapfilling)
3-Phosphonopyruvate <=> 2-Oxo-4-phosphonobutanoate (rxn15836; gapfilling)
Phosphoenolpyruvate + H+ <=> 3-Phosphonopyruvate (rxn00462; conditional)
Phosphonoacetaldehyde => Rhizocticin B (rxn15838; gapfilling)
H2O + Phosphonoacetaldehyde => Phosphate + H+ + Acetaldehyde (rxn00537; conditional)
  requires: Phosphonoacetaldehyde hydrolase (EC 3.11.1.1)
Phosphonoacetaldehyde => Rhizocticin A (rxn15839; gapfilling)
NADPH + H+ + Phosphonoacetaldehyde <=> NADP + 2-Hydroxyethylphosphonate (rxn15826; gapfilling)
2-Hydroxyethylphosphonate <=> Hydroxymethylphosphonate (rxn15828; gapfilling)
Hydroxymethylphosphonate => 3 H+ + Formylphosphonate (rxn15829; gapfilling)
Formylphosphonate => Foscarnet (rxn15830; gapfilling)
Phosphonoacetaldehyde => Rhizocticin C (rxn15840; gapfilling)
Pyruvate + Ciliatine <=> L-Alanine + Phosphonoacetaldehyde (rxn02900; conditional)
  requires: 2-aminoethylphosphonate:pyruvate aminotransferase (EC 2.6.1.37)
NAD + 2-Hydroxyethylphosphonate <=> NADH + H+ + Phosphonoacetaldehyde (rxn16322; gapfilling)
Phosphonoacetaldehyde => Rhizocticin D (rxn15841; gapfilling)
3-Phosphoglycerate + Phosphonoformyl-CMP <=> Phosphate + CMP + H+ + Carboxyphosphonoenolpyruvate (rxn15842; gapfilling)
H2O + 5-phospho-alpha-D-ribosyl 1,2-cyclic phosphate => H+ + Ribose 1,5-bisphosphate (rxn26447; gapfilling)
ATP + MePn => Adenine + RPnTP (rxn26456; gapfilling)
H2O + RPnTP => PPi + H+ + PRPn (rxn26457; gapfilling)
L-Glutamate + 3-Phosphonopyruvate <=> 2-Oxoglutarate + Phosphonoalanine (rxn02844; conditional)
H+ + 3-Phosphonopyruvate <=> CO2 + Phosphonoacetaldehyde (rxn02845; conditional)
H2O + 3-Phosphonopyruvate <=> Phosphate + Pyruvate + H+ (rxn11734; conditional)
O2 + 2-Hydroxyethylphosphonate => Formate + H+ + Hydroxymethylphosphonate (rxn21140; gapfilling)

These steps belong to the pathway Phosphonate and phosphinate metabolism.